JAK1+STAT1+STAT3
Organism: Homo sapiens
Identifier: complex of P23458_P40763_P42224

Regulation collected from pathway and interaction resources:
EGFR (Epidermal growth factor receptor) activates JAK1+STAT1+STAT3 [SIGNOR; PMID 15284024]

Intercellular roles and location: intracellular